Pathway: S-adenosyl-L-methionine biosynthesis
Organism: Streptococcus agalactiae serotype V (strain ATCC BAA-611 / 2603 V/R)

Class: Amino-acid biosynthesis

Sub-pathway: S-adenosyl-L-methionine from L-methionine
Step 1 of 1: S-adenosylmethionine synthase, gene metK (SAG0831), UniProt Q8E0A3, EC 2.5.1.6
  L-methionine + ATP + H2O = S-adenosyl-L-methionine + phosphate + diphosphate [RHEA:21080]
  Cofactors: Mg(2+), K(+)
  Location: Cytoplasm
  Function: Catalyzes the formation of S-adenosylmethionine (AdoMet) from methionine and ATP. The overall synthetic reaction is composed of two sequential steps, AdoMet formation and the subsequent tripolyphosphate hydrolysis which occurs prior to release of AdoMet from the enzyme.
  Evidence for the pathway: by sequence model
